Interferon-stimulated GTPases in autoimmune and inflammatory diseases: promising role for the guanylate-binding protein (GBP) family
Interferon-stimulated GTPases in autoimmune and inflammatory diseases: promising role for the guanylate-binding protein (GBP) family. Mahamudul Haque, et al. Rheumatology (Oxford). 2021 Feb;60(2):494-506. PMC7850581, F1

The signalling pathways affected by guanylate-binding proteins in response to stimulationActivated signal transducers and activators of transcription (STATs) translocate to the nucleus and bind to the IFN-stimulated response elements (ISREs) (for Type 1 IFN) and gamma-activated sequence sites (GASs) (for Type 2 IFN) promoter region to induce the transcription of IFN-stimulated (guanosine triphosphate hydrolases (GTPases)) (ISGs). Induction of guanylate-binding proteins (GBPs), one of the IFN-induced GTPases, further influences various signalling pathways. Studies suggested that GBP1 and GBP5 cause activation of the NF-κB signalling pathway. mGBP2 causes the suppression of NF-κB and Wnt signalling [].

Automatic matches of the figure's words to Homo sapiens gene names (unchecked): IRF9, JAK1, STAT2, STAT1, TYK2, GBP5, JAK2, GBP1, GBP2, RELA, CTNNB1, LRP6, LRP5, APC
